Coenzyme A biosynthesis in Sulfurisphaera tokodaii (strain DSM 16993 / JCM 10545 / NBRC 100140 / 7) (Sulfolobus tokodaii)

Class: Cofactor biosynthesis

Member: GTP-dependent dephospho-CoA kinase, gene STK_03780, UniProt Q975P2, EC 2.7.1.237
  3'-dephospho-CoA + GTP = GDP + CoA + H(+) [RHEA:61156]
  Function: Catalyzes the GTP-dependent phosphorylation of the 3'-hydroxyl group of dephosphocoenzyme A to form coenzyme A (CoA).
  Evidence for the pathway: by sequence model
Member: 3-methyl-2-oxobutanoate hydroxymethyltransferase, gene panB (STK_05330), UniProt Q974Y0, EC 2.1.2.11
  (6R)-5,10-methylene-5,6,7,8-tetrahydrofolate + 3-methyl-2-oxobutanoate + H2O = 2-dehydropantoate + (6S)-5,6,7,8-tetrahydrofolate [RHEA:11824]
  Cofactors: Mg(2+)
  Location: Cytoplasm
  Evidence for the pathway: by sequence model
